Relations of Homo sapiens LTO1 in Comparative Toxicogenomics Database, through Pathway Commons
Pathway Commons computed the links between genes from records about chemicals. Many just mean that two genes share a chemical or a treatment in the cited papers.

LTO1 has its state changed by OGA.
LTO1 is affected by 2-methylcholine [PMID 21179406]; 2-palmitoylglycerol [PMID 37199045]; N(alpha)-methyl-L-tryptophan [PMID 31054353]; Silver [PMID 26014281]; Vincristine [PMID 23649840]; all-trans-retinoic acid [PMID 33167477]; aristolochic acid A [PMID 33212167]; atrazine [PMID 22378314]; benzo[a]pyrene [PMID 27901495]; bisphenol A [PMID 29275510, 31601247]; cyclosporin A [PMID 20106945, 25562108]; enzyme inhibitor [PMID 23301498]; ethyl methanesulfonate [PMID 23649840]; formaldehyde [PMID 23649840]; methyl methanesulfonate [PMID 23649840]; trichostatin A [PMID 24935251].